Left side:
- 2 x 2-iminio-3-(indol-3-yl)propanoate: CHEBI:59193; formula C11H10N2O2, charge 0; SMILES [NH2+]=C(Cc1c[nH]c2ccccc12)C(=O)[O-]
- H2O2 [hydrogen peroxide]: CHEBI:16240; formula H2O2, charge 0; SMILES OO
Right side:
- indole-3-pyruvate imine dimer [2,5-diiminio-3,4-bis(indol-3-yl)hexanedioate]: CHEBI:133928; formula C22H18N4O4, charge 0; SMILES [NH2+]=C(C(=O)[O-])C(c1c[nH]c2ccccc12)C(C(=[NH2+])C(=O)[O-])c1c[nH]c2ccccc12
- 2 x H2O [water]: CHEBI:15377; formula H2O, charge 0; SMILES O
Reaction SMILES (left to right): [NH2+]=C(CC1=CNC2=C1C=CC=C2)C(=O)[O-].[NH2+]=C(CC1=CNC2=C1C=CC=C2)C(=O)[O-].[H]OO[H]>>[NH2+]=C(C(=O)[O-])C(C1=CNC2=CC=CC=C21)C(C(=[NH2+])C(=O)[O-])C1=CNC2=C1C=CC=C2.[H]O[H].[H]O[H]
Status: preliminary, chemically balanced.

Enzymes curated in Swiss-Prot (1 proteins, 1 organisms):
- Chromobacterium violaceum (strain ATCC 12472 / DSM 30191 / JCM 1249 / CCUG 213 / NBRC 12614 / NCIMB 9131 / NCTC 9757 / MK): vioB, 2-imino-3-(indol-3-yl)propanoate dimerase (Q9S3V0; experimental; PMID:17176066, PMID:17925955)

Literature: PMID:25837855, PMID:16313168, PMID:17176066

These participants make up RHEA:51036: 2 2-iminio-3-(indol-3-yl)propanoate + H2O2 = indole-3-pyruvate imine dimer + 2 H2O
Cross-references: MetaCyc RXN-18167
Comment: The compound indole-3-pyruvate imine dimer has not been definitely verified. RHEA:51036 part of RHEA:50920 .
